Scheme summarizing the protective effects of UTI on LPS-induced RAW264.7 cells
Ulinastatin attenuates LPS-induced inflammation in mouse macrophage RAW264.7 cells by inhibiting the JNK/NF-κB signaling pathway and activating the PI3K/Akt/Nrf2 pathway. Si-tong Li, et al. Acta Pharmacol Sin. 2018 Aug;39(8):1294-1304. PMC6289329, F7

Scheme summarizing the protective effects of UTI on LPS-induced RAW264.7 cells. Ulinastatin (UTI) treatment effectively suppressed LPS-induced inflammatory injury. This is largely dependent on the suppression of LPS-activated JNK phosphorylation at Thr183, thereby inhibiting IκBα down-regulation and the NF-κB signaling pathway. In addition, UTI performed its role in anti-inflammation through ROS suppression, which mainly relies on the upregulation of the Nrf2-mediated antioxidation pathway by promoting p62-associated Keap1 degradation and the PI3K/Akt pathway. Meanwhile, the JNK signaling pathway is not involved in mediating the Nrf2 pathway.
